Text mining of the figure suggests these Homo sapiens genes: KRAS, GRB2, MTOR, SAV1, LATS1

Caption: Hippo pathway and its targeted inhibitors. Mst1/2 kinase and SAV1 form a complex that phosphorylates and activates LATs1/2; Lats1/2 kinase in turn phosphorylates and inhibits the transcription coactivators YAP and TAZ; and after dephosphorylation, YAP/TAZ is transferred to the cell nucleus and activates transcription factors such as TEAD1-4, thereby inducing and promoting cell proliferation, and inhibiting apoptosis. The red text represents the targeted inhibitor for this target.
Paper: KRAS as a Key Oncogene in the Clinical Precision Diagnosis and Treatment of Pancreatic Cancer. Manxiong Dai, et al. J Cancer. 2022;13(11):3209-3220. PMC9475360, F2
Pathway figure: KRAS as a Key Oncogene in the Clinical Precision Diagnosis and Treatment of Pancreatic Cancer
